Lipopolysaccharide biosynthesis in Acinetobacter baumannii (strain ACICU)

Class: Bacterial outer membrane biogenesis

Member: 2-dehydro-3-deoxyphosphooctonate aldolase, gene kdsA (ACICU_02008), UniProt B2I2A6, EC 2.5.1.55
  D-arabinose 5-phosphate + phosphoenolpyruvate + H2O = 3-deoxy-alpha-D-manno-2-octulosonate-8-phosphate + phosphate [RHEA:14053]
  Location: Cytoplasm
  Evidence for the pathway: by sequence model
Member: 3-deoxy-manno-octulosonate cytidylyltransferase, gene kdsB (ACICU_01604), UniProt B2HZD0, EC 2.7.7.38
  3-deoxy-alpha-D-manno-oct-2-ulosonate + CTP = CMP-3-deoxy-beta-D-manno-octulosonate + diphosphate [RHEA:23448]
  Location: Cytoplasm
  Evidence for the pathway: by sequence model
